Organism: Homo sapiens

Regulation collected from pathway and interaction resources:
1. AR (Androgen receptor) regulates transcription of [this gene product] [HTRIdb; PMID 20610535]
2. FOXP3 (Forkhead box protein P3) regulates transcription of [this gene product] [HTRIdb; PMID 20554955]
3. Binding partners, no direction known: APP [HINT, InnateDB; PMID 21244100, 21832049]; EXOSC4 [HPRD, SPIKE; PMID 15231747, 16189514]

Intercellular roles and location: intracellular, ion channel, plasma membrane, transmembrane, transporter

Target: LRRC8D
Identifier: Q7L1W4
Protein name: Volume-regulated anion channel subunit LRRC8D